beta-D-fructofuranose 6-phosphate(2-) (Homo sapiens): relations recorded in HumanCyc
These relations were computed from reaction records, so a cited paper may support only one of the underlying steps.

beta-D-fructofuranose 6-phosphate(2-) is produced from D-fructose 6-phosphate(2-).